Compound: D-Fructose 1,6-bisphosphate
KEGG compound C00354

Properties
Formula: C6H14O12P2
Exact mass: 339.9961
Mol weight: 340.12

Reactions
ATP + D-Fructose 6-phosphate <=> ADP + D-Fructose 1,6-bisphosphate (R00756, EC 2.7.1.11)
D-Fructose 1,6-bisphosphate + H2O <=> D-Fructose 6-phosphate + Orthophosphate (R00762, EC 3.1.3.11)
Diphosphate + D-Fructose 6-phosphate <=> Orthophosphate + D-Fructose 1,6-bisphosphate (R00764, EC 2.7.1.90)
CTP + D-Fructose 6-phosphate <=> CDP + D-Fructose 1,6-bisphosphate (R00767, EC 2.7.1.11)
UTP + D-Fructose 6-phosphate <=> UDP + D-Fructose 1,6-bisphosphate (R00769, EC 2.7.1.11)
ITP + D-Fructose 6-phosphate <=> IDP + D-Fructose 1,6-bisphosphate (R00770, EC 2.7.1.11)
D-Fructose 1,6-bisphosphate <=> Glycerone phosphate + D-Glyceraldehyde 3-phosphate (R01068, EC 4.1.2.13)
ADP + D-Fructose 6-phosphate <=> AMP + D-Fructose 1,6-bisphosphate (R05805, EC 2.7.1.146)
D-Fructose 1,6-bisphosphate <=> 3-Phospho-D-glycerate (R09100)
Methylglyoxal + D-Fructose 1,6-bisphosphate <=> D-Glyceraldehyde 3-phosphate + 6-Deoxy-5-ketofructose 1-phosphate (R10049, EC 2.2.1.11)
ATP + D-Fructose 1-phosphate <=> ADP + D-Fructose 1,6-bisphosphate (R13203, EC 2.7.1.56)

Pathways
Glycolysis / Gluconeogenesis (map00010)
Pentose phosphate pathway (map00030)
Fructose and mannose metabolism (map00051)
Phenylalanine, tyrosine and tryptophan biosynthesis (map00400)
Methane metabolism (map00680)
Carbon fixation in photosynthetic organisms (map00710)
Biosynthesis of plant secondary metabolites (map01060)
Biosynthesis of phenylpropanoids (map01061)
Biosynthesis of terpenoids and steroids (map01062)
Biosynthesis of alkaloids derived from shikimate pathway (map01063)
Metabolic pathways (map01100)
Biosynthesis of secondary metabolites (map01110)
Microbial metabolism in diverse environments (map01120)
Carbon metabolism (map01200)
Biosynthesis of amino acids (map01230)
Phosphotransferase system (PTS) (map02060)
AMPK signaling pathway (map04152)
Glucagon signaling pathway (map04922)
Central carbon metabolism in cancer (map05230)

Modules
Glycolysis (Embden-Meyerhof pathway), glucose => pyruvate (M00001)
Gluconeogenesis, oxaloacetate => fructose-6P (M00003)
Reductive pentose phosphate cycle (Calvin cycle) (M00165)
Formaldehyde assimilation, xylulose monophosphate pathway (M00344)
Formaldehyde assimilation, ribulose monophosphate pathway (M00345)

Cross-references
CAS: 488-69-7
PubChem: 3647
KNApSAcK: C00007386
PDB-CCD: AFP[PDBj] FBP[PDBj]
NIKKAJI: J15.941G
